RBPMS2 (Homo sapiens): relations recorded in Comparative Toxicogenomics Database
This database curates links between chemicals and genes. Its gene-to-gene pairs are inferred by rule, often only because both genes are linked to the same chemical, so the cited papers may not show a direct effect.

RBPMS2 has its expression controlled by FGF2 [PMID 37664457]; NOG [PMID 27188386]; PIK3CA [PMID 20453058].
RBPMS2 is affected by (-)-epigallocatechin 3-gallate [PMID 32512070]; 17beta-estradiol [PMID 23019147]; Aflatoxin B2 alpha [PMID 30157460]; N(alpha)-methyl-L-tryptophan [PMID 31054353]; N-methyl-4-phenylpyridinium [PMID 24810058]; T-2 toxin [PMID 31299295, 31863870]; aflatoxin B1 [PMID 20106945, 27153756, 30157460]; atrazine [PMID 22378314, 25929836]; azathioprine [PMID 22623647]; benzo[a]pyrene [PMID 20106945, 21632981, 30157460]; benzo[e]pyrene [PMID 30157460]; bisphenol A [PMID 37567409]; cisplatin [PMID 27392435]; cyclosporin A [PMID 25562108]; dioxygen [PMID 26516004]; dorsomorphin [PMID 27188386]; doxorubicin [PMID 29803840]; entinostat [PMID 26272509, 27188386]; methapyrilene [PMID 30157460]; methylmercury chloride [PMID 23179753, 26272509, 27188386, 28001369]; nickel atom [PMID 23195993, 24768652, 25583101]; panobinostat [PMID 26272509, 27188386]; paracetamol [PMID 22230336, 33387578]; pentanal [PMID 26079696]; propanal [PMID 26079696].
RBPMS2 is affected by ribonucleotide; thimerosal [PMID 27188386]; trichostatin A [PMID 24935251, 26272509, 27188386]; valproic acid [PMID 26272509, 27188386, 29154799]; vorinostat [PMID 27188386]; zoledronic acid [PMID 24714768].